# BIRC2-TNFRSF1B-TRAF1-TRAF2 complex

Organism: Homo sapiens
Source: CORUM
Cell line: HEK293 cells
Purification: anti tag coimmunoprecipitation
Reference: PMID 8548810

c-IAP1 (BIRC2) and c-IAP2 (BIRC3) are members of the TNFR2-TRAF signaling complex. Both proteins are recruited to TNFR2 (TNFRSF1B) by binding to the TRAF2-TRAF1 heterocomplex.

Subunits (4):
- BIRC2 (baculoviral IAP repeat containing 2): Baculoviral IAP repeat-containing protein 2
- TNFRSF1B (TNF receptor superfamily member 1B): Tumor necrosis factor receptor superfamily member 1B
- TRAF1 (TNF receptor associated factor 1): TNF receptor-associated factor 1
- TRAF2 (TNF receptor associated factor 2): TNF receptor-associated factor 2

Synonyms: c-IAP1-TNFR2-TRAF1-TRAF2 complex
Functions: tumor necrosis factor receptor superfamily complex; tumor necrosis factor receptor activity; tumor necrosis factor-mediated signaling pathway; regulation of inflammatory response
